Caption: Pathways used by YadB and GluRS to attach glutamate to tRNA. YadB (upper pathway) first activates glutamate (Glu) in the absence of tRNA to yield glutamyl-adenylate (Glu-AMP) and pyrophosphate (PPi). Glu-AMP then serves as substrate for the attachment of glutamate to the Q-base at the first anticodon position of tRNAAsp. In contrast, GluRS (lower pathway) requires the presence of tRNAGlu for Glu-AMP synthesis and subsequently attaches glutamate to the 3′-terminal adenosine of tRNAGlu.
Paper: Turning tRNA upside down: When aminoacylation is not a prerequisite to protein synthesis. Michael Ibba, et al. Proc Natl Acad Sci U S A. 2004 May 18;101(20):7493-7494. PMC419631, F1
Pathway figure: Pathways used by YadB and GluRS to attach glutamate to tRNA
